Laribacter hongkongensis infection
KEGG disease H01337
Category: Bacterial infectious disease

Laribacter hongkongensis is a facultatively anaerobic, nonsporulating, gram-negative, spiral rod-shaped bacterium belongs to the Neisseriaceae family of the beta-subclass of Proteobacteria. L. hongkongensis was isolated from the blood and empyema of a cirrhotic patient and associated with freshwater fish-borne gastroenteritis and traveler's diarrhea.

Pathogens
  Laribacter hongkongensis HLHK9

Classification
  Genome-based classification of infectious diseases > Bacterial infections > Infections caused by beta proteobacteria

Comment
  Intermediate host: freshwater fish, such as grass carp and bighead carp

References
  Yuen KY et al. Laribacter hongkongensis gen. nov., sp. nov., a novel gram-negative bacterium isolated from a cirrhotic patient with bacteremia and empyema. J Clin Microbiol 39:4227-32 (2001) doi:10.1128/JCM.39.12.4227-4232.2001
  Woo PC et al. The complete genome and proteome of Laribacter hongkongensis reveal potential mechanisms for adaptations to different temperatures and habitats. PLoS Genet 5:e1000416 (2009) doi:10.1371/journal.pgen.1000416
